# QS-7 biosynthesis, 2,3-epoxysqualene => QS-7
KEGG module M00971
Class: Pathway modules > Biosynthesis of other secondary metabolites > Biosynthesis of phytochemical compounds

## Reaction steps
1. (S)-2,3-Epoxysqualene => beta-Amyrin. (S)-2,3-Epoxysqualene <=> beta-Amyrin (R06469, EC 5.4.99.39); catalysed by beta-amyrin synthase (LUP4, K15813). Genes: Arabidopsis BAS.
2. beta-Amyrin => Oleanolic acid. beta-Amyrin + 3 Oxygen + 3 [Reduced NADPH---hemoprotein reductase] <=> Oleanolic acid + 3 [Oxidized NADPH---hemoprotein reductase] + 4 H2O (R10924, EC 1.14.14.126, 1.14.13.201); catalysed by beta-amyrin 28-monooxygenase (CYP716A, K20667). Genes: Arabidopsis CYP716A1, AT5G36130, CYP716A2.
3. Oleanolic acid => Echinocystic acid. Oleanolic acid <=> Echinocystic acid (R13149); catalysed by oleanolic acid C16alpha-oxidase (CYP716A297, K26481).
4. Echinocystic acid => Quillaic acid. Echinocystic acid <=> Quillaic acid (R13150); catalysed by echinocystic acid C23-oxidase (CYP714E52, K26482).
5. Quillaic acid => Quillaic acid 3-O-beta-D-glucuronide. Quillaic acid <=> Quillaic acid 3-O-beta-D-glucuronide (R13151); catalysed by quillaic acid 3-O-glucuronosyltransferase (CSLM, K26483).
6. Quillaic acid 3-O-beta-D-glucuronide => Quillaic acid 3-O-beta-D-galactosyl-1,2-beta-D-glucuronide. Quillaic acid 3-O-beta-D-glucuronide + UDP-alpha-D-galactose <=> Quillaic acid 3-O-beta-D-galactosyl-1,2-beta-D-glucuronide + UDP (R13152, EC 2.4.1.-); catalysed by quillaic acid 3-O-GlcA beta-1,2-galactosyltransferase (UGT73CU3, K26484).
7. Quillaic acid 3-O-beta-D-galactosyl-1,2-beta-D-glucuronide => Quillaic acid 3-O-beta-D-xylosyl-1,3-(beta-D-galactosyl-1,2)-beta-D-glucuronide. Quillaic acid 3-O-beta-D-galactosyl-1,2-beta-D-glucuronide + UDP-D-xylose <=> Quillaic acid 3-O-beta-D-xylosyl-1,3-(beta-D-galactosyl-1,2)-beta-D-glucuronide + UDP (R13153, EC 2.4.2.-); catalysed by quillaic acid 3-O-Gal-1,2-GlcA beta-1,3-xylosyltransferase (UGT73CX1, K26485).
8. Quillaic acid 3-O-beta-D-xylosyl-1,3-(beta-D-galactosyl-1,2)-beta-D-glucuronide => Quillaic acid 3-O-beta-D-xylosyl-1,3-(beta-D-galactosyl-1,2)-beta-D-glucuronide-28-O-beta-D-fucoside. Quillaic acid 3-O-beta-D-xylosyl-1,3-(beta-D-galactosyl-1,2)-beta-D-glucuronide <=> Quillaic acid 3-O-beta-D-xylosyl-1,3-(beta-D-galactosyl-1,2)-beta-D-glucuronide-28-O-beta-D-fucoside (R13155); catalysed by quillaic acid 3-O-Xyl/L-Rha-1,3-(Gal-1,2)-GlcA 28-O-glycosyltransferase (UGT74BX1, K26487), 4-keto-6-deoxyglucose 4-dehydrogenase (FucSyn, K26488).
9. Quillaic acid 3-O-beta-D-xylosyl-1,3-(beta-D-galactosyl-1,2)-beta-D-glucuronide-28-O-beta-D-fucoside => Quillaic acid 3-O-beta-D-xylosyl-1,3-(beta-D-galactosyl-1,2)-beta-D-glucuronide-28-O-alpha-L-rhamnosyl-1,2-beta-D-fucoside. Quillaic acid 3-O-beta-D-xylosyl-1,3-(beta-D-galactosyl-1,2)-beta-D-glucuronide-28-O-beta-D-fucoside + UDP-L-rhamnose <=> Quillaic acid 3-O-beta-D-xylosyl-1,3-(beta-D-galactosyl-1,2)-beta-D-glucuronide-28-O-alpha-L-rhamnosyl-1,2-beta-D-fucoside + UDP (R13157, EC 2.4.1.-); catalysed by quillaic acid 3-O-Xyl/L-Rha-1,3-(Gal-1,2)-GlcA-28-O-Fuc alpha-1,2-rhamnosyltransferase (UGT91AR1, K26489).
10. Quillaic acid 3-O-beta-D-xylosyl-1,3-(beta-D-galactosyl-1,2)-beta-D-glucuronide-28-O-alpha-L-rhamnosyl-1,2-beta-D-fucoside => Quillaic acid 3-O-beta-D-xylosyl-1,3-(beta-D-galactosyl-1,2)-beta-D-glucuronide-28-O-beta-D-xylosyl-1,4-alpha-L-rhamnosyl-1,2-beta-D-fucoside. Quillaic acid 3-O-beta-D-xylosyl-1,3-(beta-D-galactosyl-1,2)-beta-D-glucuronide-28-O-alpha-L-rhamnosyl-1,2-beta-D-fucoside + UDP-D-xylose <=> Quillaic acid 3-O-beta-D-xylosyl-1,3-(beta-D-galactosyl-1,2)-beta-D-glucuronide-28-O-beta-D-xylosyl-1,4-alpha-L-rhamnosyl-1,2-beta-D-fucoside + UDP (R13159, EC 2.4.2.-); catalysed by quillaic acid 3-O-Xyl/L-Rha-1,3-(Gal-1,2)-GlcA-28-O-L-Rha-1,2-Fuc beta-1,4-xylosyltransferase (UGT91AQ1, K26490).
11. Quillaic acid 3-O-beta-D-xylosyl-1,3-(beta-D-galactosyl-1,2)-beta-D-glucuronide-28-O-beta-D-xylosyl-1,4-alpha-L-rhamnosyl-1,2-beta-D-fucoside => Quillaic acid 3-O-beta-D-xylosyl-1,3-(beta-D-galactosyl-1,2)-beta-D-glucuronide-28-O-beta-D-apiosyl-1,3-beta-D-xylosyl-1,4-alpha-L-rhamnosyl-1,2-beta-D-fucoside. Quillaic acid 3-O-beta-D-xylosyl-1,3-(beta-D-galactosyl-1,2)-beta-D-glucuronide-28-O-beta-D-xylosyl-1,4-alpha-L-rhamnosyl-1,2-beta-D-fucoside + UDP-apiose <=> Quillaic acid 3-O-beta-D-xylosyl-1,3-(beta-D-galactosyl-1,2)-beta-D-glucuronide-28-O-beta-D-apiosyl-1,3-beta-D-xylosyl-1,4-alpha-L-rhamnosyl-1,2-beta-D-fucoside + UDP (R13162, EC 2.4.2.-); catalysed by quillaic acid 3-O-Xyl/L-Rha-1,3-(Gal-1,2)-GlcA-28-O-Xyl-1,4-L-Rha-1,2-Fuc beta-1,3-apiosyltransferase (UGT73CY2, K26491).
12. Quillaic acid 3-O-beta-D-xylosyl-1,3-(beta-D-galactosyl-1,2)-beta-D-glucuronide-28-O-beta-D-apiosyl-1,3-beta-D-xylosyl-1,4-alpha-L-rhamnosyl-1,2-beta-D-fucoside => Quillaic acid 3-O-beta-D-xylosyl-1,3-(beta-D-galactosyl-1,2)-beta-D-glucuronide 28-O-beta-D-apiosyl-1,3-beta-D-xylosyl-1,4-(beta-D-glucosyl-1,3)-alpha-L-rhamnosyl-1,2-(alpha-L-rhamnosyl-1,3)-4-O-acetyl-beta-D-fucoside. Quillaic acid 3-O-beta-D-xylosyl-1,3-(beta-D-galactosyl-1,2)-beta-D-glucuronide-28-O-beta-D-apiosyl-1,3-beta-D-xylosyl-1,4-alpha-L-rhamnosyl-1,2-beta-D-fucoside <=> Quillaic acid 3-O-beta-D-xylosyl-1,3-(beta-D-galactosyl-1,2)-beta-D-glucuronide 28-O-beta-D-apiosyl-1,3-beta-D-xylosyl-1,4-(beta-D-glucosyl-1,3)-alpha-L-rhamnosyl-1,2-(alpha-L-rhamnosyl-1,3)-4-O-acetyl-beta-D-fucoside (R13165); catalysed by O-acetyltransferase (ACT1, K26493), alpha-1,3-rhamnosyltransferase (UGT73B44, K26494), beta-1,3-glucosyltransferase (UGT91AP1, K26495).

## Required orthologs, block by block
1. beta-amyrin synthase (LUP4, K15813)
2. beta-amyrin 28-monooxygenase (CYP716A, K20667)
3. oleanolic acid C16alpha-oxidase (CYP716A297, K26481)
4. echinocystic acid C23-oxidase (CYP714E52, K26482)
5. quillaic acid 3-O-glucuronosyltransferase (CSLM, K26483)
6. quillaic acid 3-O-GlcA beta-1,2-galactosyltransferase (UGT73CU3, K26484)
7. quillaic acid 3-O-Gal-1,2-GlcA beta-1,3-xylosyltransferase (UGT73CX1, K26485)
8. complex of quillaic acid 3-O-Xyl/L-Rha-1,3-(Gal-1,2)-GlcA 28-O-glycosyltransferase (UGT74BX1, K26487) + 4-keto-6-deoxyglucose 4-dehydrogenase (FucSyn, K26488)
9. quillaic acid 3-O-Xyl/L-Rha-1,3-(Gal-1,2)-GlcA-28-O-Fuc alpha-1,2-rhamnosyltransferase (UGT91AR1, K26489)
10. quillaic acid 3-O-Xyl/L-Rha-1,3-(Gal-1,2)-GlcA-28-O-L-Rha-1,2-Fuc beta-1,4-xylosyltransferase (UGT91AQ1, K26490)
11. quillaic acid 3-O-Xyl/L-Rha-1,3-(Gal-1,2)-GlcA-28-O-Xyl-1,4-L-Rha-1,2-Fuc beta-1,3-apiosyltransferase (UGT73CY2, K26491)
12. complex of O-acetyltransferase (ACT1, K26493) + alpha-1,3-rhamnosyltransferase (UGT73B44, K26494) + beta-1,3-glucosyltransferase (UGT91AP1, K26495)

## Logical definition
K15813 K20667 K26481 K26482 K26483 K26484 K26485 (K26487+K26488) K26489 K26490 K26491 (K26493+K26494+K26495)

## Organisms with the complete set
- 1 genomes: Plants 1
- Including Quillaja saponaria (soapbark tree)

## Pathways
- Biosynthesis of various plant secondary metabolites (map00999)
- Metabolic pathways (map01100)
- Biosynthesis of secondary metabolites (map01110)

## References
- Reed J et al. Elucidation of the pathway for biosynthesis of saponin adjuvants from the soapbark tree. Science 379:1252-1264 (2023) doi:10.1126/science.adf3727
